Pathway figure: Activators and inhibitors of Wnt/Beta-catenin signaling pathway
Paper: The Role of Sclerostin in Bone and Ectopic Calcification. Annelies De Maré, et al. Int J Mol Sci. 2020 May;21(9):3199. PMC7246472, F2
Text mining of the figure suggests these Homo sapiens genes: SFRP5, BMP2, MSX2, CTNNB1, HMGB1, PTH1R, SIRT1, RUNX2
Text mining of the figure suggests these Mus musculus genes: Sfrp5, Bmp2, Msx2, Ctnnb1, Hmgb1, Wnt8b, Pth1r, Sirt1, Runx2

Caption: Overview of activators and inhibitors of Wnt/β-catenin signaling pathway. BMP9: Bone-Morphogenetic Protein 9, BMP2: Bone-Morphogenetic Protein 2, Msx2: Msh homeobox 2, HMGB1: High Mobility Group Box 1, sFRP5: secreted Frizzled-Related Protein 5, PPARγ: Peroxisome Proliferator-Activated Receptor γ, PTH1R: Parathyroid Hormone 1 Receptor, SIRT1: Sirtuin1, MMP: Matrix Metalloproteinase, Runx2: Runt-related transcription factor 2, RANKL: Receptor Activator of Nuclear Factor Kappa-Β Ligand.
